pyrimidine-nucleoside phosphorylase
Rhea reaction RHEA:16037 (part 1 of 2)

Enzyme classification: EC 2.4.2.2, pyrimidine-nucleoside phosphorylase; EC 2.4.2.4, thymidine phosphorylase
Equation: thymidine + phosphate = 2-deoxy-alpha-D-ribose 1-phosphate + thymine
Left side:
- thymidine: CHEBI:17748; formula C10H14N2O5, charge 0; SMILES Cc1cn([C@H]2C[C@H](O)[C@@H](CO)O2)c(=O)[nH]c1=O
- phosphate [hydrogenphosphate]: CHEBI:43474; formula HO4P, charge -2; SMILES O=P([O-])([O-])O
Right side:
- 2-deoxy-alpha-D-ribose 1-phosphate [2-deoxy-α-D-ribose 1-phosphate(2−)]: CHEBI:57259; formula C5H9O7P, charge -2; SMILES O=P([O-])([O-])O[C@@H]1C[C@H](O)[C@@H](CO)O1
- thymine: CHEBI:17821; formula C5H6N2O2, charge 0; SMILES Cc1c[nH]c(=O)[nH]c1=O
Reaction SMILES (left to right): CC1=CN([C@H]2C[C@H](O)[C@@H](CO)O2)C(=O)NC1=O.O=P([O-])([O-])O>>O=P([O-])([O-])O[C@@H]1C[C@H](O)[C@@H](CO)O1.CC1=CNC(=O)NC1=O
Status: approved, chemically balanced.
Gene Ontology function: GO:0009032 thymidine phosphorylase activity
Cross-references: KEGG R01570; EcoCyc THYM-PHOSPH-RXN; MetaCyc THYM-PHOSPH-RXN

Enzymes curated in Swiss-Prot (344 proteins, 249 organisms):
- Bacillus subtilis (strain 168): pdp, Pyrimidine-nucleoside phosphorylase (P39142; experimental; PMID:8550462)
- Caenorhabditis elegans: upp-1, Uridine and thymidine phosphorylase (Q23588; experimental; PMID:19645718)
- Escherichia coli (strain K12): deoA, Thymidine phosphorylase (P07650); ppnP, Pyrimidine/purine nucleoside phosphorylase (P0C037; experimental; PMID:27941785)
- Geobacillus stearothermophilus (Bacillus stearothermophilus): pdp, Pyrimidine-nucleoside phosphorylase (P77836; experimental; PMID:8782414)
- Homo sapiens (Human): TYMP, Thymidine phosphorylase (P19971; physiological direction left-to-right; experimental; PMID:1590793)
- Acidovorax ebreus (strain TPSY) (Diaphorobacter sp. (strain TPSY)): ppnP, Pyrimidine/purine nucleoside phosphorylase (B9MBJ1; by sequence model)
- Acidovorax sp. (strain JS42): Ajs_1507, Putative thymidine phosphorylase 1 (A1W631; by sequence model); Ajs_2690, Putative thymidine phosphorylase 2 (A1W9B0; by sequence model); ppnP, Pyrimidine/purine nucleoside phosphorylase (A1W9F8; by sequence model)
- Acinetobacter baumannii (strain AB307-0294): ppnP, Pyrimidine/purine nucleoside phosphorylase (B7H1G4; by sequence model)
- Acinetobacter baumannii (strain ACICU): ppnP, Pyrimidine/purine nucleoside phosphorylase (B2I2L6; by sequence model)
- Acinetobacter baumannii (strain ATCC 17978 / DSM 105126 / CIP 53.77 / LMG 1025 / NCDC KC755 / 5377): ppnP, Pyrimidine/purine nucleoside phosphorylase (A3M1J3; by sequence model)
- Acinetobacter baumannii (strain AYE): ppnP, Pyrimidine/purine nucleoside phosphorylase (B0VE72; by sequence model)
- Acinetobacter baumannii (strain SDF): ppnP, Pyrimidine/purine nucleoside phosphorylase (B0VLV6; by sequence model)
- Acinetobacter baylyi (strain ATCC 33305 / BD413 / ADP1): ppnP, Pyrimidine/purine nucleoside phosphorylase (Q6FF51; by sequence model)
- Aeromonas hydrophila subsp. hydrophila (strain ATCC 7966 / DSM 30187 / BCRC 13018 / CCUG 14551 / JCM 1027 / KCTC 2358 / NCIMB 9240 / NCTC 8049): ppnP, Pyrimidine/purine nucleoside phosphorylase (A0KK62; by sequence model); deoA, Thymidine phosphorylase (A0KPE3; by sequence model)
- Aeromonas salmonicida (strain A449): ppnP, Pyrimidine/purine nucleoside phosphorylase (A4SMV5; by sequence model); deoA, Thymidine phosphorylase (A4SRU3; by sequence model)
- Agrobacterium fabrum (strain C58 / ATCC 33970) (Agrobacterium tumefaciens (strain C58)): deoA, Thymidine phosphorylase (Q8UJ08; by sequence model)
- Albidiferax ferrireducens (strain ATCC BAA-621 / DSM 15236 / T118) (Rhodoferax ferrireducens): ppnP, Pyrimidine/purine nucleoside phosphorylase (Q21UZ9; by sequence model); Rfer_2241, Putative thymidine phosphorylase (Q21W90; by sequence model)
- Alcanivorax borkumensis (strain ATCC 700651 / DSM 11573 / NCIMB 13689 / SK2): ppnP, Pyrimidine/purine nucleoside phosphorylase (Q0VL74; by sequence model)
- Aliivibrio fischeri (strain ATCC 700601 / ES114) (Vibrio fischeri): ppnP, Pyrimidine/purine nucleoside phosphorylase (Q5E022; by sequence model); deoA, Thymidine phosphorylase (Q5E7J6; by sequence model)
- Aliivibrio fischeri (strain MJ11) (Vibrio fischeri): ppnP, Pyrimidine/purine nucleoside phosphorylase (B5ETU8; by sequence model); deoA, Thymidine phosphorylase (B5FA99; by sequence model)
- Aliivibrio salmonicida (strain LFI1238) (Vibrio salmonicida (strain LFI1238)): deoA, Thymidine phosphorylase (B6ENG4; by sequence model); ppnP, Pyrimidine/purine nucleoside phosphorylase (B6ERS6; by sequence model)
- Anaeromyxobacter sp. (strain Fw109-5): ppnP, Pyrimidine/purine nucleoside phosphorylase (A7HG34; by sequence model)
- Aromatoleum aromaticum (strain DSM 19018 / LMG 30748 / EbN1) (Azoarcus sp. (strain EbN1)): ppnP, Pyrimidine/purine nucleoside phosphorylase (Q5P0Z5; by sequence model)
- Azoarcus olearius: ppnP, Pyrimidine/purine nucleoside phosphorylase (A1K7J6; by sequence model)
- Azorhizobium caulinodans (strain ATCC 43989 / DSM 5975 / JCM 20966 / LMG 6465 / NBRC 14845 / NCIMB 13405 / ORS 571): phnN, Bifunctional ribose 1,5-bisphosphokinase-thymidine phosphorylase (A8IA58)
- Azotobacter vinelandii (strain DJ / ATCC BAA-1303): ppnP, Pyrimidine/purine nucleoside phosphorylase (C1DM65; by sequence model)
- Bradyrhizobium diazoefficiens (strain JCM 10833 / BCRC 13528 / IAM 13628 / NBRC 14792 / USDA 110): bll3117, Putative thymidine phosphorylase (Q89QK7; by sequence model)
- Bradyrhizobium sp. (strain BTAi1 / ATCC BAA-1182): BBta_3062, Putative thymidine phosphorylase (A5EG87; by sequence model)
- Bradyrhizobium sp. (strain ORS 278): BRADO2724, Putative thymidine phosphorylase (A4YRL1; by sequence model)
- Burkholderia ambifaria (strain ATCC BAA-244 / DSM 16087 / CCUG 44356 / LMG 19182 / AMMD) (Burkholderia cepacia (strain AMMD)): ppnP, Pyrimidine/purine nucleoside phosphorylase (Q0B8K0; by sequence model)
- Burkholderia ambifaria (strain MC40-6): ppnP, Pyrimidine/purine nucleoside phosphorylase (B1YX25; by sequence model)
- Burkholderia cenocepacia (strain ATCC BAA-245 / DSM 16553 / LMG 16656 / NCTC 13227 / J2315 / CF5610) (Burkholderia cepacia (strain J2315)): ppnP, Pyrimidine/purine nucleoside phosphorylase (B4ELA5; by sequence model); deoA, Thymidine phosphorylase (B4EPB7; by sequence model)
- Burkholderia cenocepacia (strain HI2424): ppnP, Pyrimidine/purine nucleoside phosphorylase (A0B0V3; by sequence model); deoA, Thymidine phosphorylase (A0KCQ9; by sequence model)
- Burkholderia lata (strain ATCC 17760 / DSM 23089 / LMG 22485 / NCIMB 9086 / R18194 / 383): ppnP, Pyrimidine/purine nucleoside phosphorylase (Q397E7; by sequence model); deoA, Thymidine phosphorylase (Q39PA6; by sequence model)
- Burkholderia mallei (strain ATCC 23344): deoA, Thymidine phosphorylase (Q62EC5; by sequence model)
- Burkholderia mallei (strain NCTC 10247): deoA, Thymidine phosphorylase (A3MAQ6; by sequence model)
- Burkholderia mallei (strain SAVP1): deoA, Thymidine phosphorylase (A1UY21; by sequence model)
- Burkholderia multivorans (strain ATCC 17616 / 249): ppnP, Pyrimidine/purine nucleoside phosphorylase (A9AR64; by sequence model)
- Burkholderia orbicola (strain AU 1054): ppnP, Pyrimidine/purine nucleoside phosphorylase (Q1BNU0; by sequence model); deoA, Thymidine phosphorylase (Q1BV59; by sequence model)
- Burkholderia orbicola (strain MC0-3): ppnP, Pyrimidine/purine nucleoside phosphorylase (B1K3J6; by sequence model); deoA, Thymidine phosphorylase (B1KC83; by sequence model)
- Burkholderia pseudomallei (strain 1106a): deoA, Thymidine phosphorylase (A3P8N2; by sequence model)
- Burkholderia pseudomallei (strain 668): deoA, Thymidine phosphorylase (A3NN77; by sequence model)
- Burkholderia pseudomallei (strain K96243): deoA, Thymidine phosphorylase (Q63IV6; by sequence model)
- Burkholderia vietnamiensis (strain G4 / LMG 22486) (Burkholderia cepacia (strain R1808)): ppnP, Pyrimidine/purine nucleoside phosphorylase (A4JP25; by sequence model)
- Cellvibrio japonicus (strain Ueda107) (Pseudomonas fluorescens subsp. cellulosa): ppnP, Pyrimidine/purine nucleoside phosphorylase (B3PHG9; by sequence model)
- Chelativorans sp. (strain BNC1): Meso_3880, Putative thymidine phosphorylase (Q11BH8; by sequence model)
- Chlorobium chlorochromatii (strain CaD3): ppnP, Pyrimidine/purine nucleoside phosphorylase (Q3ATW8; by sequence model)
- Chromobacterium violaceum (strain ATCC 12472 / DSM 30191 / JCM 1249 / CCUG 213 / NBRC 12614 / NCIMB 9131 / NCTC 9757 / MK): deoA, Thymidine phosphorylase (Q7NRT0; by sequence model)
- Citrifermentans bemidjiense (strain ATCC BAA-1014 / DSM 16622 / JCM 12645 / Bem) (Geobacter bemidjiensis): ppnP, Pyrimidine/purine nucleoside phosphorylase (B5E8R2; by sequence model)
- Citrobacter koseri (strain ATCC BAA-895 / CDC 4225-83 / SGSC4696): ppnP, Pyrimidine/purine nucleoside phosphorylase (A8AK73; by sequence model)
- Clostridioides difficile (strain 630) (Peptoclostridium difficile): ppnP, Pyrimidine/purine nucleoside phosphorylase (Q186L5; by sequence model)
- Clostridium beijerinckii (strain ATCC 51743 / NCIMB 8052) (Clostridium acetobutylicum): ppnP, Pyrimidine/purine nucleoside phosphorylase (A6LUD4; by sequence model)
- Colwellia psychrerythraea (strain 34H / ATCC BAA-681) (Vibrio psychroerythus): ppnP, Pyrimidine/purine nucleoside phosphorylase (Q47UP5; by sequence model); deoA, Thymidine phosphorylase (Q483R6; by sequence model)
- Cronobacter sakazakii (strain ATCC BAA-894) (Enterobacter sakazakii): deoA, Thymidine phosphorylase (A7MGA9; by sequence model); ppnP, Pyrimidine/purine nucleoside phosphorylase (A7MLW9; by sequence model)
- Cupriavidus metallidurans (strain ATCC 43123 / DSM 2839 / NBRC 102507 / CH34) (Ralstonia metallidurans): ppnP, Pyrimidine/purine nucleoside phosphorylase (Q1LJA2; by sequence model)
- Cupriavidus necator (strain ATCC 17699 / DSM 428 / KCTC 22496 / NCIMB 10442 / H16 / Stanier 337) (Ralstonia eutropha): phnN, Bifunctional ribose 1,5-bisphosphokinase-thymidine phosphorylase (Q0K3R9); ppnP, Pyrimidine/purine nucleoside phosphorylase (Q0K784; by sequence model); H16_A2012, Putative thymidine phosphorylase 1 (Q0KA59; by sequence model)
- Cupriavidus pinatubonensis (strain JMP 134 / LMG 1197) (Cupriavidus necator (strain JMP 134)): Reut_B4704, Putative thymidine phosphorylase 2 (Q46S32; by sequence model); phnN, Bifunctional ribose 1,5-bisphosphokinase-thymidine phosphorylase (Q46UT0); ppnP, Pyrimidine/purine nucleoside phosphorylase (Q46XL0; by sequence model)
- Cupriavidus taiwanensis (strain DSM 17343 / BCRC 17206 / CCUG 44338 / CIP 107171 / LMG 19424 / R1) (Ralstonia taiwanensis (strain LMG 19424)): phnN, Bifunctional ribose 1,5-bisphosphokinase-thymidine phosphorylase (B2AIF3); ppnP, Pyrimidine/purine nucleoside phosphorylase (B3R6D5; by sequence model)
- Dechloromonas aromatica (strain RCB): ppnP, Pyrimidine/purine nucleoside phosphorylase (Q47BM2; by sequence model)
- Delftia acidovorans (strain DSM 14801 / SPH-1): ppnP, Pyrimidine/purine nucleoside phosphorylase (A9BM59; by sequence model)
- Ectopseudomonas mendocina (strain ymp) (Pseudomonas mendocina): ppnP, Pyrimidine/purine nucleoside phosphorylase (A4XVA3; by sequence model)
- Edwardsiella ictaluri (strain 93-146): ppnP, Pyrimidine/purine nucleoside phosphorylase (C5BHN8; by sequence model)
- Enterobacter sp. (strain 638): deoA, Thymidine phosphorylase (A4W699; by sequence model); ppnP, Pyrimidine/purine nucleoside phosphorylase (A4W766; by sequence model)
- Erwinia tasmaniensis (strain DSM 17950 / CFBP 7177 / CIP 109463 / NCPPB 4357 / Et1/99): deoA, Thymidine phosphorylase (B2VH51; by sequence model); ppnP, Pyrimidine/purine nucleoside phosphorylase (B2VIS3; by sequence model)
- Escherichia coli (strain 55989 / EAEC): ppnP, Pyrimidine/purine nucleoside phosphorylase (B7L546; by sequence model); deoA, Thymidine phosphorylase (B7LEM8; by sequence model)
- Escherichia coli (strain ATCC 8739 / DSM 1576 / NBRC 3972 / NCIMB 8545 / WDCM 00012 / Crooks): deoA, Thymidine phosphorylase (B1IS37; by sequence model); ppnP, Pyrimidine/purine nucleoside phosphorylase (B1J057; by sequence model)
- Escherichia coli (strain K12 / DH10B): ppnP, Pyrimidine/purine nucleoside phosphorylase (B1XEY0; by sequence model); deoA, Thymidine phosphorylase (B1XFJ2; by sequence model)
- Escherichia coli (strain K12 / MC4100 / BW2952): ppnP, Pyrimidine/purine nucleoside phosphorylase (C4ZTF0; by sequence model)
- Escherichia coli (strain SE11): ppnP, Pyrimidine/purine nucleoside phosphorylase (B6HZJ1; by sequence model); deoA, Thymidine phosphorylase (B6I6M9; by sequence model)
- Escherichia coli (strain SMS-3-5 / SECEC): deoA, Thymidine phosphorylase (B1LEI7; by sequence model); ppnP, Pyrimidine/purine nucleoside phosphorylase (B1LIS5; by sequence model)
- Escherichia coli (strain UTI89 / UPEC): ppnP, Pyrimidine/purine nucleoside phosphorylase (Q1RFF2; by sequence model)
- Escherichia coli O127:H6 (strain E2348/69 / EPEC): ppnP, Pyrimidine/purine nucleoside phosphorylase (B7UJL5; by sequence model); deoA, Thymidine phosphorylase (B7UR10; by sequence model)
- Escherichia coli O139:H28 (strain E24377A / ETEC): ppnP, Pyrimidine/purine nucleoside phosphorylase (A7ZIE0; by sequence model); deoA, Thymidine phosphorylase (A7ZVS5; by sequence model)
- Escherichia coli O157:H7: ppnP, Pyrimidine/purine nucleoside phosphorylase (P0C039; by sequence model); deoA, Thymidine phosphorylase (Q8XB35; by sequence model)
- Escherichia coli O157:H7 (strain EC4115 / EHEC): ppnP, Pyrimidine/purine nucleoside phosphorylase (B5Z2U3; by sequence model); deoA, Thymidine phosphorylase (B5Z4R4; by sequence model)
- Escherichia coli O17:K52:H18 (strain UMN026 / ExPEC): ppnP, Pyrimidine/purine nucleoside phosphorylase (B7N8U3; by sequence model); deoA, Thymidine phosphorylase (B7NH50; by sequence model)
- Escherichia coli O1:K1 / APEC: ppnP, Pyrimidine/purine nucleoside phosphorylase (A1A863; by sequence model)
- Escherichia coli O45:K1 (strain S88 / ExPEC): ppnP, Pyrimidine/purine nucleoside phosphorylase (B7MD50; by sequence model); deoA, Thymidine phosphorylase (B7MNI9; by sequence model)
- Escherichia coli O6:H1 (strain CFT073 / ATCC 700928 / UPEC): ppnP, Pyrimidine/purine nucleoside phosphorylase (P0C038; by sequence model); deoA, Thymidine phosphorylase (Q8FA52; by sequence model)
- Escherichia coli O6:K15:H31 (strain 536 / UPEC): ppnP, Pyrimidine/purine nucleoside phosphorylase (Q0TKP9; by sequence model)
- Escherichia coli O7:K1 (strain IAI39 / ExPEC): ppnP, Pyrimidine/purine nucleoside phosphorylase (B7NJB1; by sequence model); deoA, Thymidine phosphorylase (B7NW62; by sequence model)
- Escherichia coli O8 (strain IAI1): deoA, Thymidine phosphorylase (B7LXU4; by sequence model); ppnP, Pyrimidine/purine nucleoside phosphorylase (B7M3N0; by sequence model)
- Escherichia coli O81 (strain ED1a): ppnP, Pyrimidine/purine nucleoside phosphorylase (B7MPF2; by sequence model); deoA, Thymidine phosphorylase (B7MTC8; by sequence model)
- Escherichia coli O9:H4 (strain HS): deoA, Thymidine phosphorylase (A8A8B1; by sequence model)
- Escherichia fergusonii (strain ATCC 35469 / DSM 13698 / CCUG 18766 / IAM 14443 / JCM 21226 / LMG 7866 / NBRC 102419 / NCTC 12128 / CDC 0568-73): ppnP, Pyrimidine/purine nucleoside phosphorylase (B7LMJ4; by sequence model); deoA, Thymidine phosphorylase (B7LNS2; by sequence model)
- Geobacter metallireducens (strain ATCC 53774 / DSM 7210 / GS-15): ppnP, Pyrimidine/purine nucleoside phosphorylase (Q39UR5; by sequence model)
- Geobacter sp. (strain M21): ppnP, Pyrimidine/purine nucleoside phosphorylase (C6E375; by sequence model)
- Geobacter sulfurreducens (strain ATCC 51573 / DSM 12127 / PCA): ppnP, Pyrimidine/purine nucleoside phosphorylase (Q74DI8; by sequence model)
- Geotalea daltonii (strain DSM 22248 / JCM 15807 / FRC-32) (Geobacter daltonii): ppnP, Pyrimidine/purine nucleoside phosphorylase (B9M2Y9; by sequence model)
- Geotalea uraniireducens (strain Rf4) (Geobacter uraniireducens): ppnP, Pyrimidine/purine nucleoside phosphorylase (A5G3P2; by sequence model)
- Hahella chejuensis (strain KCTC 2396): ppnP, Pyrimidine/purine nucleoside phosphorylase (Q2SC73; by sequence model); HCH_01516, Putative thymidine phosphorylase (Q2SLV0; by sequence model)
- Herminiimonas arsenicoxydans: ppnP, Pyrimidine/purine nucleoside phosphorylase (A4G3H0; by sequence model)
- Hydrogenovibrio crunogenus (strain DSM 25203 / XCL-2) (Thiomicrospira crunogena): ppnP, Pyrimidine/purine nucleoside phosphorylase (Q31FE7; by sequence model)
- Idiomarina loihiensis (strain ATCC BAA-735 / DSM 15497 / L2-TR): deoA, Thymidine phosphorylase (Q5QXT8; by sequence model)
- Janthinobacterium sp. (strain Marseille) (Minibacterium massiliensis): ppnP, Pyrimidine/purine nucleoside phosphorylase (A6SW89; by sequence model)
- Klebsiella pneumoniae subsp. pneumoniae (strain ATCC 700721 / MGH 78578): ppnP, Pyrimidine/purine nucleoside phosphorylase (A6T5B6; by sequence model); deoA, Thymidine phosphorylase (A6THZ7; by sequence model)
- Klebsiella variicola (strain 342) (Klebsiella pneumoniae): ppnP, Pyrimidine/purine nucleoside phosphorylase (B5Y110; by sequence model); deoA, Thymidine phosphorylase (B5Y276; by sequence model)
- Lacticaseibacillus rhamnosus (Lactobacillus rhamnosus): deoA, Thymidine phosphorylase (P19663)
- Laribacter hongkongensis (strain HLHK9): ppnP, Pyrimidine/purine nucleoside phosphorylase (C1D7Z6; by sequence model)
- Legionella pneumophila: Putative thymidine phosphorylase (Q8RNP4; by sequence model)
- Legionella pneumophila (strain Corby): LPC_2257, Putative thymidine phosphorylase (A5IFN1; by sequence model)
- Legionella pneumophila (strain Paris): lpp2359, Putative thymidine phosphorylase (Q5X2M8; by sequence model)
- Legionella pneumophila subsp. pneumophila (strain Philadelphia 1 / ATCC 33152 / DSM 7513): lpg1022, Putative thymidine phosphorylase (Q5ZWR3; by sequence model)
- Leptospira borgpetersenii serovar Hardjo-bovis (strain JB197): ppnP, Pyrimidine/purine nucleoside phosphorylase (Q04PM6; by sequence model)
- Leptospira borgpetersenii serovar Hardjo-bovis (strain L550): ppnP, Pyrimidine/purine nucleoside phosphorylase (Q055P9; by sequence model)
- Leptospira interrogans serogroup Icterohaemorrhagiae serovar Lai (strain 56601): ppnP, Pyrimidine/purine nucleoside phosphorylase (Q8F7H3; by sequence model)
- Leptospira interrogans serogroup Icterohaemorrhagiae serovar copenhageni (strain Fiocruz L1-130): ppnP, Pyrimidine/purine nucleoside phosphorylase (Q72NZ6; by sequence model)
- Leptothrix cholodnii (strain ATCC 51168 / LMG 8142 / SP-6) (Leptothrix discophora (strain SP-6)): ppnP, Pyrimidine/purine nucleoside phosphorylase (B1Y2G9; by sequence model)
- Magnetococcus marinus (strain ATCC BAA-1437 / JCM 17883 / MC-1): ppnP, Pyrimidine/purine nucleoside phosphorylase (A0LAN9; by sequence model)
- Maricaulis maris (strain MCS10) (Caulobacter maris): Mmar10_0191, Putative thymidine phosphorylase (Q0ATA0; by sequence model)
- Marinobacter nauticus (strain ATCC 700491 / DSM 11845 / VT8) (Marinobacter aquaeolei): ppnP, Pyrimidine/purine nucleoside phosphorylase (A1U4L8; by sequence model)
- Mesorhizobium japonicum (strain LMG 29417 / CECT 9101 / MAFF 303099) (Mesorhizobium loti (strain MAFF 303099)): deoA, Thymidine phosphorylase (Q98GV5; by sequence model)
- Metamycoplasma hominis (Mycoplasma hominis): deoA, Thymidine phosphorylase (P43050)
- Methylobacillus flagellatus (strain ATCC 51484 / DSM 6875 / VKM B-1610 / KT): ppnP, Pyrimidine/purine nucleoside phosphorylase (Q1H0L2; by sequence model)
- Methylococcus capsulatus (strain ATCC 33009 / NCIMB 11132 / Bath): MCA1717, Putative thymidine phosphorylase (Q607P2; by sequence model); ppnP, Pyrimidine/purine nucleoside phosphorylase (Q609M6; by sequence model)
- Mus musculus (Mouse): Tymp, Thymidine phosphorylase (Q99N42)
- Mycobacterium tuberculosis (strain ATCC 25618 / H37Rv): deoA, Thymidine phosphorylase (P9WFS1)
- Mycobacterium tuberculosis (strain CDC 1551 / Oshkosh): deoA, Thymidine phosphorylase (P9WFS0)
- Mycoplasmoides genitalium (strain ATCC 33530 / DSM 19775 / NCTC 10195 / G37) (Mycoplasma genitalium): deoA, Thymidine phosphorylase (P47297)
- Mycoplasmoides pirum (Mycoplasma pirum): deoA, Thymidine phosphorylase (P47717)
- Mycoplasmoides pneumoniae (strain ATCC 29342 / M129 / Subtype 1) (Mycoplasma pneumoniae): deoA, Thymidine phosphorylase (P75052)
- Nitrobacter hamburgensis (strain DSM 10229 / NCIMB 13809 / X14): Nham_1900, Putative thymidine phosphorylase (Q1QM39; by sequence model)
- Nocardia farcinica (strain IFM 10152): ppnP, Pyrimidine/purine nucleoside phosphorylase (Q5YZH4; by sequence model)
- Paraburkholderia phytofirmans (strain DSM 17436 / LMG 22146 / PsJN) (Burkholderia phytofirmans): ppnP, Pyrimidine/purine nucleoside phosphorylase (B2T9B1; by sequence model)
